SCN4A: innate immunity interactions
Curated in InnateDB. Organism: Homo sapiens.

- ERBB2IP physically interacts with SCN4A (physical interaction). peptide array, PMID 15123239; unspecified method, PMID 15123239
- SNTA1 physically interacts with SCN4A (physical interaction). peptide array, PMID 15123239; unspecified method, PMID 15123239